Kinetic measurements of one enzymatic reaction
Aeropyrum pernix: glucokinase (EC 2.7.1.2), glk (Q9YA47). Source: The First Archael ATP-Dependent Glucokinase, from the Hyperthermophilic Crenarchaeon Aeropyrum pernix, Represents a Monomeric, Extremely Thermophilic ROK Glucokinase with Broad Hexose Specificity (PMID 12374829).
  forward direction; rate law Michaelis-Menten; pH 6.2, 90 °C; Km(2-Deoxy-D-glucose) 0.00033 M, Vmax 0.00075 katal g^-1, concentration(2-Deoxy-D-glucose) 0.005 M, kcat/Km(2-Deoxy-D-glucose) 9e+04 M^-1 s^-1, concentration(unknown compound) 0.002 mg/ml, kcat 30 s^-1, concentration(ATP) 0.002 M
Asterias amurensis: hexokinase (EC 2.7.1.1). Source: Purification and properties of hexokinase from the starfish, Asterias amurensis (PMID 893376).
  forward direction; tissue pyloric cecum; pH 7.4, 21 °C; concentration(ATP) 0.002 M, Km(2-Deoxy-D-glucose) 0.00021 M
Bacteroides fragilis: hexokinase (EC 2.7.1.1), Q64YW5. Source: Characterization of the RokA and HexA broad-substrate-specificity hexokinases from Bacteroides fragilis and their role in hexose and N-acetylglucosamine utilization (PMID 15659667).
  forward direction; pH 7; concentration(ATP) 0.0005 M, Km(2-Deoxy-D-glucose) 0.00182 M, Vmax 2.333e-05 mol s^-1 g^-1
Bos taurus: hexokinase (EC 2.7.1.1).
  forward direction; rate law Allosteric inhibition; pH 7.1, 37 °C; Ki(2-Deoxy-D-glucose 6-phosphate) 0.00145 M, concentration(2-Deoxy-D-glucose 6-phosphate) 0 to 0.03 M, concentration(2-Deoxy-D-glucose) 0.002 to 0.01 M, Km(2-Deoxy-D-glucose) 0.0006 M, concentration(unknown compound) 2.833e-07 to 2.167e-06 katal l^-1, concentration(ATP) 0.002 to 0.01 M, Km(ATP) 0.0008 M
  forward direction; rate law Allosteric inhibition; pH 7.1, 37 °C; concentration(2-Deoxy-D-glucose) 0.002 to 0.01 M, Km(2-Deoxy-D-glucose) 0.0006 M, concentration(unknown compound) 2.833e-07 to 2.167e-06 katal l^-1, Ki(Glucose 6-phosphate) 6e-06 M, Km(ATP) 0.0008 M, concentration(ATP) 0.002 to 0.01 M
  forward direction; rate law Michaelis-Menten; recombinant; pH 7.4, 25 °C; concentration(ATP) 0.005 M, concentration(2-Deoxy-D-glucose) 1.6e-05 to 0.004 M, Km(2-Deoxy-D-glucose) 0.000152 ± 9e-06 M
Escherichia coli: allose kinase (EC 2.7.1.55), alsK (P32718). Source: Divergent evolution of function in the ROK sugar kinase superfamily: role of enzyme loops in substrate specificity (PMID 17979299).
  forward direction; rate law Michaelis-Menten; recombinant; pH 7.6, 25 °C; kcat 1.5 ± 0.1 s^-1, concentration(ATP) 0.0075 M, kcat/Km(2-Deoxy-D-glucose) 4.1 ± 0.5 M^-1 s^-1, Km(2-Deoxy-D-glucose) 0.38 ± 0.04 M
  forward direction
Homo sapiens: hexokinase (EC 2.7.1.1). Source: Purification and some properties of human erythrocyte hexokinase (PMID 953036).
  forward direction; tissue erythrocyte; pH 7.25, 37 °C; concentration(ATP) 0.005 M, Km(2-Deoxy-D-glucose) 0.001 M
Homo sapiens: hexokinase (EC 2.7.1.1), HK1 (P19367). Source: Purification, properties, and evidence for two subtypes of human placenta hexokinase type I (PMID 3341751).
  forward direction; tissue placenta; rate law Michaelis-Menten; pH 8.1, 37 °C; concentration(ATP) 0.005 M, concentration(2-Deoxy-D-glucose) 0 to 0.005 M, Km(2-Deoxy-D-glucose) 0.0005 M, Vmax 0.003209 mol s^-1 g^-1
Homo sapiens: hexokinase (EC 2.7.1.1), HK1 (P19367). Source: Multiple forms of  Human Red Blood Cell Hexokinase (PMID 7061426).
  forward direction; tissue erythrocyte; pH 8.1, 37 °C; Km(2-Deoxy-D-glucose) 0.00077 M
  forward direction; tissue erythrocyte; pH 8.1, 37 °C; Km(2-Deoxy-D-glucose) 0.00056 M
  forward direction; tissue erythrocyte; pH 8.1, 37 °C; Km(2-Deoxy-D-glucose) 0.00116 M
Homo sapiens: hexokinase (EC 2.7.1.1), GCK (P35557). Source: Human beta-cell glucokinase. Dual role of Ser-151 in catalysis and hexose affinity (PMID 7730377).
  forward direction; tissue pancreatic beta cell; rate law Michaelis-Menten; recombinant; pH 7.5, 30 °C; Vmax 0.001133 katal g^-1, concentration(2-Deoxy-D-glucose) 5e-05 to 0.6 M, Km(2-Deoxy-D-glucose) 0.018 ± 0.0025 M
  forward direction; tissue pancreatic beta cell
Homo sapiens: glucokinase (EC 2.7.1.2), GCK (P35557). Source: Glucose-induced conformational changes in glucokinase mediate allosteric regulation: transient kinetic analysis (PMID 16768451).
  forward direction; tissue B-cell
  forward direction; tissue B-cell; rate law Hill Cooperativity; recombinant; pH 8, 25 °C; Hill coefficient(2-Deoxy-D-glucose) 1 ± 0.1, kcat 20 ± 1 s^-1, concentration(ATP) 0.002 M, S_half(2-Deoxy-D-glucose) 0.08 ± 0.007 M, concentration(2-Deoxy-D-glucose) 0 to 0.4 M, Kd(2-Deoxy-D-glucose) 0.413 ± 0.034 M, concentration(unknown compound) 1.9e-05 M
  forward direction; tissue B-cell; rate law Hill Cooperativity; recombinant; Hill coefficient(2-Deoxy-D-glucose) 1.1 ± 0.1, concentration(unknown compound) 1.9e-05 M, concentration(ATP) 0.002 M, S_half(2-Deoxy-D-glucose) 0.153 ± 0.019 M, kcat 29 ± 1 s^-1, concentration(2-Deoxy-D-glucose) 0 to 0.4 M, Kd(2-Deoxy-D-glucose) 0.419 ± 0.032 M
Homo sapiens: glucokinase (EC 2.7.1.2), GCK (P35557). Source: Sugar specificity of human beta-cell glucokinase: Correlation of molecular models with kinetic measurements (PMID 7742312).
  forward direction; tissue pancreatic beta cell; rate law Hill Cooperativity; recombinant; pH 7.5, 30 °C; kcat 56.4 s^-1, concentration(ATP) 0.001 M, Hill coefficient(2-Deoxy-D-glucose) 1.47 ± 0.16, Hill constant(2-Deoxy-D-glucose) 0.018 ± 0.0025 M, Vmax 0.001133 mol s^-1 g^-1
Oryctolagus cuniculus: hexokinase (EC 2.7.1.1). Source: Solubilization, purification, and properties of rabbit brain hexokinase (PMID 7114848).
  forward direction; tissue brain; rate law Michaelis-Menten; pH 8.1, 37 °C; Km(2-Deoxy-D-glucose) 0.002 M, concentration(ATP) 0.005 M
Oryctolagus cuniculus: hexokinase (EC 2.7.1.1). Source: Rabbit red blood cell hexokinase. Evidence for two distinct forms, and their purification and characterization from reticulocytes (PMID 7263629).
  forward direction; tissue reticulocyte; pH 8.1, 37 °C; concentration(ATP) 0.005 M, Km(2-Deoxy-D-glucose) 0.002 M
  forward direction; tissue reticulocyte; pH 8.1, 37 °C; Km(2-Deoxy-D-glucose) 0.0009 M, concentration(ATP) 0.005 M
Oryctolagus cuniculus: hexokinase (EC 2.7.1.1). Source: Rabbit red blood cell hexokinase. Purification and properties (PMID 7354051).
  forward direction; tissue erythrocyte; rate law Michaelis-Menten; pH 8.1, 37 °C; concentration(ATP) 0.005 M, Km(2-Deoxy-D-glucose) 0.00133 M
Rana catesbeiana: hexokinase (EC 2.7.1.1). Source: Retinal hexokinase: kinetic properties and the effect of cyclic 3',5'-adenosine monophosphate (PMID 6315879).
  forward direction; tissue retina; rate law Michaelis-Menten; pH 8, 22 °C; concentration(2-Deoxy-D-glucose) 0.0001 to 0.005 M, Km(2-Deoxy-D-glucose) 0.0036 M, concentration(ATP) 0.004 M, Vmax 62.5
Rattus norvegicus: hexokinase (EC 2.7.1.1).
  forward direction; rate law Michaelis-Menten; recombinant; pH 7.4, 25 °C; Km(2-Deoxy-D-glucose) 0.00018 ± 1.8e-05 M, concentration(ATP) 0.005 M, concentration(2-Deoxy-D-glucose) 1.6e-05 to 0.004 M
  forward direction; rate law Michaelis-Menten; recombinant; pH 7.4, 25 °C; concentration(ATP) 0.005 M, Km(2-Deoxy-D-glucose) 0.000613 ± 3.8e-05 M, concentration(2-Deoxy-D-glucose) 1.6e-05 to 0.004 M
Rattus norvegicus: glucokinase (EC 2.7.1.2), Gck (P17712). Source: Purification and Properties of Adenosine 5'-Triphosphate-D-Glucose 6-Phosphotransferase from Rat Liver (PMID 5944237).
  forward direction; tissue liver; rate law Michaelis-Menten; pH 7.5, 28 °C; Km(2-Deoxy-D-glucose) 0.095 M, concentration(unknown compound) 5e-07 katal l^-1, concentration(2-Deoxy-D-glucose) 0.008 to 0.1 M, concentration(ATP) 0.005 M
Rattus norvegicus: glucokinase (EC 2.7.1.2), Gck (P17712). Source: The physiological role of glucokinase binding and translocation in hepatocytes (PMID 9762360).
  forward direction; tissue hepatocyte; rate law Hill Cooperativity; pH 7.5; concentration(2-Deoxy-D-glucose 6-phosphate) 0 to 0.3 M, concentration(ATP) 0.003 M, Hill coefficient(2-Deoxy-D-glucose 6-phosphate) 1.05, S_half(2-Deoxy-D-glucose 6-phosphate) 0.14 M
Saccharomyces cerevisiae: hexokinase (EC 2.7.1.1), HXK2 (P04807). Source: Substrate synergism and the kinetic mechanism of yeast hexokinase (PMID 7041974).
  forward direction; cofactor Mg2+; rate law Random Bi Bi; pH 8, 25 °C; Km(ATP) 8.7e-05 ± 2e-06 M, Vmax 0.96, Vmax/Km(ATP) 0.69, specific enz. activity 2.217e-06 to 5.55e-06 katal l^-1, Km(2-Deoxy-D-glucose) 0.0003 M
Sus scrofa: hexokinase (EC 2.7.1.1).
  forward direction; rate law Michaelis-Menten; pH 8.1, 30 °C; concentration(ATP) 0.005 M, Km(2-Deoxy-D-glucose) 3.3e-05 M, Vmax 1.35e-08 katal
Trypanosoma brucei: hexokinase (EC 2.7.1.1).
  forward direction; rate law Michaelis-Menten; recombinant; pH 7.9; Km(2-Deoxy-D-glucose) 0.00011 ± 5e-05 M, concentration(Magnesium chloride) 0.033 M
Trypanosoma cruzi: hexokinase (EC 2.7.1.1).
  forward direction; rate law Michaelis-Menten; pH 7.4, 37 °C; Km(2-Deoxy-D-glucose) 9e-05 M, concentration(ATP) 0.005 M

Reaction: ATP + 2-Deoxy-D-glucose <-> ADP + 2-Deoxy-D-glucose 6-phosphate (SABIO-RK)